Porphobilinogen
Homo sapiens, Comparative Toxicogenomics Database, MeSH D011162

Effects on cell and tissue processes:
- [sodium arsenite affects amine metabolic process] which results in increased abundance of Porphobilinogen, in Hep G2 Cells (PMID 38734222)
